POU3F1
Organism: Homo sapiens
Identifier: Q03052
Protein name: POU domain, class 3, transcription factor 1

Regulation collected from pathway and interaction resources:
1. HMGA1 (High mobility group protein HMG-I/HMG-Y) activates POU3F1 [HPRD, SIGNOR; PMID 7791781]
2. HMGB2 (High mobility group protein B2) activates POU3F1 [HPRD, SIGNOR; PMID 7720710]
3. TRIM28 (Transcription intermediary factor 1-beta) regulates transcription of POU3F1 [PAZAR; PMID 17542650]

Intercellular roles and location: intracellular